Metabolic engineering modification of Escherichia coli to produce L-lysine
Optimizing Escherichia coli strains and fermentation processes for enhanced L-lysine production: a review. Zijuan Wu, et al. Front Microbiol. 2024;15(NA). PMC11486702, F2

Metabolic engineering modification of Escherichia coli to produce L-lysine. The green arrows indicate the enhancement of the synthetic pathway by overexpressing the relevant enzyme gene; the dashed line with “X” indicates the inactivated response. These genes encode the following enzymes: pgi, glucose-6-phosphate isomerase; zwf, Glucose-6-phosphate 1-dehydrogenase; tkt, Transketolase; pck, Phosphoenolpyruvate carboxykinase; pyc, Pyruvate carboxylase; ppc, Phosphoenolpyruvate caroxylase; icd, Isocitrate dehydrogenase; sucCD, succinyl-CoA synthetase; aspC, Aspartate aminotransferase; ddh, Diaminopimelate dehydroganase; lysA, Diaminopimelate decarboxylase

Possible Homo sapiens genes, matched automatically to the figure's text: DECR1, RASA1, RGS6, TKT, DDR2, PAM, LRIT1, SHCBP1, GNPTAB, AKR1C1
